IscS and TusA connect the sulfur transfer pathway for the synthesis of Moco and for tRNA thiolation in E
Shared Sulfur Mobilization Routes for tRNA Thiolation and Molybdenum Cofactor Biosynthesis in Prokaryotes and Eukaryotes. Silke Leimkühler, et al. Biomolecules. 2017 Mar;7(1):5. PMC5372717, F5

IscS and TusA connect the sulfur transfer pathway for the synthesis of Moco and for tRNA thiolation in E. coli. Formation of the thiocarboxylate group on MoaD (upper part). cPMP is converted to MPT by the transfer of two sulfur groups from the C-terminal thiocarboxylate of the MoaD. Regeneration of the MoaD thiocarboxylate group by MoeB. MoaD receives its sulfur by a persulfide-sulfur relay system consisting of IscS and TusA. Formation of cmnm5s2U and mnm5s2U in E. coli (lower part). Sulfur relay system from IscS via TusA, TusD (in the TusBCD complex), TusE to MnmA, which binds and activates the tRNA by adenylation. After formation, s2U is further modified to form cmnm5s2U or mnm5s2U by MnmG, MnmE and MnmC.

Possible Homo sapiens genes, matched automatically to the figure's text: MFAP1, FUT1, SPEF1, OFCC1
